Lifr
Organism: Mus musculus
Protein name: Leukemia inhibitory factor receptor

Ligands in cell-cell communication lists:
1. Osm (Oncostatin-M): listed by Baccin 2020, Cain 2020, CellTalkDB, ConnectomeDB2025, Ding 2016, NicheNet v1, OmniPath ligrecextra, Skelly 2018, Yuzwa 2016; inferred from the human pair; stimulation; Cytokine; secreted ligand; curators' verdict: correct; PMID 20051625, 10854424, 10997905, 1536831, 1542794, 16051226, 8999038
2. Cntf (Ciliary neurotrophic factor): listed by Baccin 2020, Cain 2020, ConnectomeDB2025, Ding 2016, NicheNet v1, OmniPath ligrecextra, Skelly 2018, Yuzwa 2016; inferred from the human pair; stimulation; Cytokine; secreted ligand; curators' verdict: not expressed; PMID 16051226, 10207005, 12643274, 36930708, 18775332, 10966616
3. Ctf1 (Cardiotrophin-1): listed by Baccin 2020, Cain 2020, ConnectomeDB2025, Ding 2016, NicheNet v1, OmniPath ligrecextra, Skelly 2018; inferred from the human pair; stimulation; Cytokine; secreted ligand; curators' verdict: not expressed; PMID 11834704, 23331499, 9030543
4. Clcf1 (Cardiotrophin-like cytokine factor 1): listed by Baccin 2020, Cain 2020, ConnectomeDB2025, NicheNet v1, OmniPath ligrecextra, Skelly 2018; inferred from the human pair; stimulation; Cytokine; secreted ligand; curators' verdict: irrelevant; PMID 10966616, 11285233, 36930708
5. Lif (Leukemia inhibitory factor): listed by Baccin 2020, CellTalkDB, ConnectomeDB2025, NicheNet v1, OmniPath ligrecextra, Skelly 2018; stimulation; Cytokine; secreted ligand; curators' verdict: not expressed; PMID 11730732, 12601009, 16051226, 22595692, 26192618, 7521688, 36930708, 21840487, 9852103, 19833085, 9716487, 11306493, 8999038, 8662595, 24857661, 7512720, 9143707, 10428964, 23331499, 24710148
6. Lifr (Leukemia inhibitory factor receptor): listed by Cain 2020, Ding 2016, Yuzwa 2016
7. Crlf1 (Cytokine receptor-like factor 1): listed by NicheNet v1, OmniPath ligrecextra; predicted; stimulation
8. Fam3c (Protein FAM3C): listed by ConnectomeDB2025, LIANA mouse consensus; inferred from the human pair; PMID 30692635
9. Anxa1 (Annexin A1): listed by NicheNet v1; predicted
10. Dsg2 (Desmoglein-2): listed by NicheNet v1; predicted
11. Il6 (Interleukin-6): listed by NicheNet v1; predicted
12. Lama1 (Laminin subunit alpha-1): listed by NicheNet v1; predicted
13. Pcdh7: listed by NicheNet v1; predicted
14. Slc6a8 (Sodium- and chloride-dependent creatine transporter 1): listed by LIANA mouse consensus